Protein ubiquitination in Pithecia pithecia (White-faced saki)

Class: Protein modification

Member: Tripartite motif-containing protein 5, gene TRIM5, UniProt Q5D7I2, EC 2.3.2.27
  S-ubiquitinyl-[E2 ubiquitin-conjugating enzyme]-L-cysteine + [acceptor protein]-L-lysine = [E2 ubiquitin-conjugating enzyme]-L-cysteine + N(6)-ubiquitinyl-[acceptor protein]-L-lysine.
  Location: Cytoplasm. Nucleus
